# SAM pointed domain-containing ETS transcription factor
KEGG ortholog K09442
Symbol: SPDEF

Pathways
Axon regeneration (map04361)

Functional classification
KEGG Orthology (KO) > Brite Hierarchies > Protein families: genetic information processing > Transcription factors
Transcription factors > Eukaryotic type > Helix-turn-helix > Tryptophan clusters Ets-type

Genes in model organisms
Homo sapiens (human): SPDEF
Mus musculus (house mouse): Spdef
Drosophila melanogaster (fruit fly): Ets98B
Caenorhabditis elegans (nematode): ets-4
Rattus norvegicus (rat): Spdef
Danio rerio (zebrafish): spdef

References
Oettgen P et al. PDEF, a novel prostate epithelium-specific ets transcription factor, interacts with the androgen receptor and activates prostate-specific antigen gene expression. J Biol Chem 275:1216-25 (2000) doi:10.1074/jbc.275.2.1216
